VEGFA-VEGFR2 signaling (part 2 of 3)
Organism: Homo sapiens. WikiPathways WP3888.
Classified as: vascular endothelial growth factor signaling pathway; endothelial cell

- RPS6KA5 {P} -> CREB1 {P} (dashed line; PMID 11335727)
- RPS6KA5 {P} -> PLA2G5 (PMID 16479592)
- CREB1 {P} <-> CREB1 {P} (PMID 11335727)
- CREB1 {P} drives transcription or translation of EGR3 (PMID 19965691, 14525795, 18059339)
- CREB1 {P} drives transcription or translation of NOS3 (https://www.webmedcentral.com/wmcpdf/Article_WMC001111.pdf; PMID 27695625)
- PLA2G5 -> AA (PMID 9450544, 11171046)
- Dashed edges is linked to Direct protein-protein interactions or enzyme-substrate reactions
- MAPK3 {T202, Y204} -> RPS6KA5 {P} (PMID 16479592)
- MAPK3 {T202, Y204} <-> (MAPK3 {Y204, T202}, MAPK1 {Y187, T185}) (PMID 24966171, 10067868)
- (MAPK3 {Y204, T202}, MAPK1 {Y187, T185}) -> ELK1 (dashed line; PMID 10336480)
- (MAPK3 {Y204, T202}, MAPK1 {Y187, T185}) -> SRF (dashed line; PMID 15180964)
- (MAPK3 {Y204, T202}, MAPK1 {Y187, T185}) -> ATF2 {T71, T69} (dashed line; PMID 24966171, 20507983)
- SRF drives transcription or translation of EGR3 (PMID 19965691, 14525795, 18059339)
- ATF2 {T71, T69} drives transcription or translation of VCAM1 (PLAU) (PMID 24966171)
- ATF2 {T71, T69} drives transcription or translation of BCL2L1 (PMID 20507983)
- VCAM1 (PLAU) -> Promotes endothelial- leukocyte interactions (dashed line; PMID 24966171)
- (RELA, NFKB1) <-> (RELA, NFKB1) (PMID 15308628, 11280761, 10331420, 11108718)
- (RELA, NFKB1) drives transcription or translation of SOD2 (PMID 15308628)
- (RELA, NFKB1) drives transcription or translation of VCAM1 (PLAU) (PMID 11108718)
- (RELA, NFKB1) drives transcription or translation of CCL2 (PMID 10331420)
- YWHAE -> HDAC7 {S194, S479, S397} (PMID 18617643)
- PPP3CA -> (NFATC2 {deP}, NFATC1) (PMID 10022890, 15184502, 25910937, 12427739, 19914243, 19661463)
- (MAPK9, MAPK8 {Y185, T183}) -> JUN {S63} (dashed line; PMID 22592917)
- (MAPK9, MAPK8 {Y185, T183}) drives transcription or translation of PTGS2 (dashed line; PMID 16336951)
- EIF2A {S51} -> ATF4 (dashed line; PMID 24746698)
- ATF4 drives transcription or translation of DNAJB9 (dashed line; PMID 24746698)
- TEAD4 <-> TEAD4 (PMID 21169383)
- TEAD4 drives transcription or translation of RCAN1 (PMID 21169383, 18840614)
- TEAD4 -> EC proliferation, migration, tube formation and angiogenesis (dashed line; PMID 21169383)
- CY <-> NU
- FOXO3 <-> FOXO3 (PMID 14656735)
- FOXO4 <-> FOXO4 {S197} (PMID 14656735)
- NFATC2 {deP} <-> NFATC2 {deP} (PMID 10022890, 15184502, 25910937, 12427739)
- NFATC2 {deP} -> EC Migration (dashed line; PMID 25910937)
- NFATC1 <-> NFATC1 (PMID 12427739, 19914243, 19661463)
- NFATC1 drives transcription or translation of RCAN1 (PMID 19914243, 15016650, 15448146)
- NFATC1 drives transcription or translation of ACKR3 (PMID 25157100)
- NFATC1 drives transcription or translation of (PTGS2, ADAMTS1) (PMID 26217013, 14525795)
- NFATC1 drives transcription or translation of (JAG1, DKK1, CCL2, CXCL8, AMOT, BMP10, HBEGF) (PMID 19914243)
- (PXN {pY}, VCL {S346}) -> Focal adhesion assembly and cell migration (dashed line; PMID 15247219)
- STAT3 {P} drives transcription or translation of BCL2 (PMID 18981713)
- BCL2 -> Endothelial cell survival (dashed line; PMID 18981713)
- HDAC5 {S259, S498} <-> HDAC5 {S259, S498} (PMID 18332134)
- CREBBP -> ETS1 {T38, S41, Ac} (PMID 28851877)
- CDKN1B (NR4A3) -> Endothelial cell survival (dashed line; PMID 14656735)
- AP1 complex drives transcription or translation of NOS3 (https://www.webmedcentral.com/wmcpdf/Article_WMC001111.pdf; PMID 27695625)
- ATF2 {T69, T71} drives transcription or translation of BCL2L1 (PMID 20507983)
- BCL2L1 -> Endothelial cell survival (dashed line; PMID 20507983)
- CCND1 -> Endothelial cell Proliferation and migration (dashed line; PMID 26136364)
- GATA2 drives transcription or translation of DLL4 (PMID 28946938)
- Gene expression -> AKT1 {S473} (dashed line; PMID 24746698)
- AKT1 {S473} -> Endothelial cell survival (dashed line; PMID 24746698)
- Multiple colored edges are introduced to distinguish the connecting nodes <-> PM
- SELE -> Promotes endothelial- leukocyte interactions (dashed line; PMID 11108718)
- RND1 -> EC Migration (dashed line; PMID 25157100)

Also drawn, without a connecting line: VEGFA; ADAM9; FGB; ITGAV; FGG; TNFRSF25; EPHB2; EPN1; EPS15; ABCF2; CNP; USP10; MYH11; SSR3; ACOT9; CRIP2; FAM120A; MYO1C; SET; HGS {Y334}; ACTG1; CSRP1; YWHAE; MYO6; SPIRE1; STAM; CTNNB1; AKAP2 (PALM2AKAP2); CSRP2; FGD5; NAP1L1; SRP54; ALDOA; CYR61 (CCN1); ZC3H15; NUMB; SRPK1; AP2A1; DECR1; FHOD1; MOV10; SSR4; AP2S1; DHX36; VPS39; NAPA; STIP1; NOX4; ASCC3; DNAJA1; FLII; NCL (NUCLEOLIN); SYNJ1; CYBB; ALB; DNAJB4; FMNL3; NEXN; TAOK2; ARF4; DPM1; GAPDH; OCRL; TBCA; EEA1 [vesicle]; RAB5A [vesicle]; RAB4A [vesicle]; VEGFR2 (KDR) [vesicle]; ARMCX1; EIF3H; FARSB; P4HA2; TCEB1 (ELOC); PRKCZ; ARPC5L; DHX29; FN1; P4HB; TFCP2; ANXA1; DSC1; FSCN1; PABPC1; TKT; PRKD2; TUBB8; EIF3D; FXR2; PBXIP1; TMOD1; CTNNB1 [vesicle]; BSG; EIF3F; GIGYF2; PDE4DIP; TMOD3; RAPTOR (RICTOR); CALR; EIF4G1; GLUD1; PFN1; TPP1; MTOR; CAPZB; EIF4G2; GRSF1; PGD; TFAM; MLST8; CCT7; EPB41; HBD; PGK1; TMSB10; ERN1 {P} [endoplasmic reticulum]; PIK3R2; SHROOM2; TXNDC5; PLOD3; TMSB4X; COPG1; ATF6 [endoplasmic reticulum]; MAP2K1 {S222, S218}; CALU; EPRS (EPRS1); HMGB1; PRDX2; TPM3; EIF2AK3 [endoplasmic reticulum]; RAB11 (RAB11A) [vesicle]; TXNIP; CGNL1; UBAP2L; HSP90AB2P; PDIA6; TRIP4; MAPKAP1; MAP2K2; ITGB1; NRP1 (INPP4B) [vesicle]; CLIC1; EWSR1; HTRA1; PPM1G; TUBA1C; R1CTOR (RICTOR); PLAUR; LDHA; PPP2CA; PRDX6; IQGAP1; KANK1; PLAU; QKI; RBM39; RCN1; RPL10A; RPL27; MAPK1 {Y185}; PRKRA; PRRC2C; PSMD11; PSMD4; PTMA; MAPK3 {T183}; INPP5K; LMAN1; LRRC59; LRRFIP2; LUC7L; HYOU1; IDH2; PPP1CA; SND1; MICAL2; STAT6 {P}; RPL7; RPLP2; RPS11; RPL39P5; RPL5; PRKAA2; PTPN14; RPL13A; RPL18A; RPL26; SARS (SARS1); ATP6V0D1; HSP90AA1; KATNAL2; SH3BGRL3; SLC25A11; ATP6V1E1; CACNA2D1; CCDC124; TPCN2 [vesicle]; NFKB1; FAS; HDAC1; MAPK9; TNFRSF10C; SMARCA2; FADD; FAF1; ACACB; BIN1; HSPA1A; MAPK1 {Y187, T185}; MAPK3 {Y204, T202}; RELA; LARP7; HDAC9 {S254, S245}; LMO2 (ARNT); TAL1; HDAC4 {S467, S 246}; HERPUD1; NRARP; NUR4A1 (NR4A1); CCRL2; PIK3R1; ICAM1; CXCL8; RCAN2; MMP14; ZNF555; DLL4; BMP2; HBEGF; ADAMTS1; DUSP5; FUT1; MEF2C; NR4A2; EGR1; PTGS2; SDF2L1; IER5; RAB37; NR4A3; JAG1; CHAC1; MAP2K3; CYCS; NR4A1; DKK1; HLX; SIAH2; SLC39A14; IGFBP3; CCL2; C15ORF39 (PRMT2IP); TRAF3IP2; FJX1; SEMA6D; AMOT; TMEM170A; SLC25A25; EPHA2; ADAMTS9; BMP10; SLC2A14; NDRG1; ADRB2; PNP; CASC10 (MIR1915HG); APOLD1

Gene products (435): STAT3, ROCK2, PRKD2, MAPK3, MAPK1, MAP2K3, MAP2K6, MAPK9, MAPK8, PRKCZ, PIK3R2, ACACB, NCF2, MAPK12, RAP1B, KDR, ABCF2, FADD, ELOA, FAF1, FAS, BIN1, BMX, HDAC1, TNFRSF10C, HSPA1A, SMARCA2, DOK1, GAB1, VEGFA, MAPK14, NCK1, FYN, PAK2, STAT1, STAT6, FRS2, CRK, PRKCI, SRC, RAPGEF1, RAP1A, ITGAV, ITGB3, BCAR1, PLCG1, SHC1, SHC2, PTK2, IQGAP1, RAC1, ITGB5, ITGB1, SH2D2A, TPCN2, MAPKAPK2, PLAU, CAPN2, MYL2, ROCK1, RHOA, RHOC, MAP2K1, CBL, KCNC3, PRKCB, PRKCA, RAF1, PBK, HRAS, PRKD1, HDAC5, PRKCD, PRKCE, PLA2G4A, HSPB1, INPP4B, CAV1, CDH5, PTPN11, CSK, PTK2B, HSP90AA1, AFDN, FHL2, PLCB3, CDC42, WASF1, NCF1, PAK1, PTPN9, PTPRZ1, NUCLEOLIN, MYH9, AKT1, FOXO1, RELA, NFKBIA, PLA2G5, RPS6KA5, PIK3R1, NOS3, LIMK1, CFL1, VAV2, FLNB, PFN1, ATF2, GRB2, PXN, GJA1, PTPRJ, SHB, RPS6KB1, TXNIP, ACP1, TXN, PTPN6, GRB10, PRKAA1, CREB1, CAMKK2, ACACA, PRKAA2, ARHGEF15, RHOJ, PDPK1, RICTOR, MLST8, MAPKAP1, MTOR, NDRG1, GSK3B, AKT1S1, RPS6, EIF2AK3, ERN1, ATF6, EIF2A, ATF4, DNAJB9, HERPUD1, EZR, TRPC1, KL, PIK3CA, RAB5A, CTNND1, CTNNB1, CTNNA1, MAP2K2, FBXW11, EEA1, SLC8A1, HGS, STAM, GIPC1, MYO6, PTPN1, RAB11A, ARRB2, VCL, CLTC, MAPKAPK5, NRP2, MAP3K5, MAP2K7, MAP2K4, JUN, ARF6, ANXA1, NFATC2, NFATC1, PTGS2, RND1, EGR1, SRF, NR4A2, NR4A3, PPP3CA, JAG1, DKK1, CCL2, CXCL8, AMOT, BMP10, TEAD4, NFKB1, ICAM1, SELE, FOXO4, FOXO3, RAB4A, EPS15, EPN1, OCLN, ITCH, HDAC7, YWHAE, HDAC9, HDAC4, MEF2C, CCND1, RCAN2, MMP10, MMP14, MKNK1, EIF4E, ELK1, PLAUR, MMP2, F3, NR4A1, BCL2L1, CYP2C8, SOD2, ADAMTS1, ACKR3, EGR3, HBEGF, RCAN1, BCL2, ERG, NOTCH4, ETS1, PRKG1, FGA, MMRN2, TNXB, IGFBP7, GPC1, CCN2, PGF, FGB, FGG, FLT1, RACK1, BIRC5, MDM2, ADAM9, ADAM10, S1PR1, SCUBE2, ENG, FGD5, ARNT, TAL1, GATA2, LDB2, DLL4, GPX1, CYCS, CHAC1, PRMT2IP, RAB37, ADRB2, TRAF3IP2, DUSP5, EPHA2, FJX1, TMEM170A, SDF2L1, SLC2A14, IER5, SLC39A14, ZNF555, HLX, NRARP, SLC25A25, CCRL2, PNP, APOLD1, FUT1, SIAH2, MIR1915HG, TRPC3, SLC7A1, BRD4, LARP7, CREBBP, BMP2, SEMA6D, ADAMTS9, IGFBP3, CYBB, NOX4, EPHB2, SDCBP, ABL1, TNFRSF25, ACOT9, ACTG1, PALM2AKAP2, ALB, ALDOA, AP2A1, AP2S1, ARF4, ARMCX1, ARPC5L, ASCC3, ATP6V0D1, CSRP2, CCN1, DECR1, DHX29, DHX36, DNAJA1, DNAJB4, DPM1, DSC1, EIF3D, EIF3F, EIF3H, EIF4G1, EIF4G2, GRSF1, HBD, HMGB1, HSP90AB2P, HTRA1, HYOU1, IDH2, INPP5K, KANK1, KATNAL2, LDHA, LMAN1, P4HB, PABPC1, PBXIP1, PDE4DIP, PDIA6, PGD, PGK1, PLOD3, PPM1G, PPP1CA, PPP2CA, PRDX2, PRDX6, PRKRA, RPL7, RPLP2, RPS11, SARS1, SET, SH3BGRL3, SHROOM2, SLC25A11, SND1, SPIRE1, SRP54, SRPK1, SSR3, SSR4, STIP1, ATP6V1E1, BSG, CACNA2D1, CALR, CALU, CAPZB, CCDC124, CCT7, CDC42BPB, CGNL1, CLIC1, CNP, COPG1, CRIP2, CSRP1, EPB41, EPRS1, EWSR1, FAM120A, FARSB, FHOD1, FLII, FMNL3, FN1, FSCN1, FXR2, GAPDH, GIGYF2, GLUD1, LRRC59, LRRFIP2, LUC7L, MICAL2, MOV10, MYH11, MYO1C, NAP1L1, NAPA, NEXN, NUMB, OCRL, P4HA2, PRRC2C, PSMD11, PSMD4, PTMA, PTPN14, QKI, RBM39, RCN1, RPL10A, RPL13A, RPL18A, RPL26, RPL27, RPL39P5, RPL5, SYNJ1, TAOK2, TBCA, ELOC, TFAM, TFCP2, TKT, TMOD1, TMOD3, TMSB10, TMSB4X, TPM3, TPP1,
TRIP4, TUBA1C, TUBB8, TXNDC5, UBAP2L, USP10, VPS39, ZC3H15

Diagram labels: VEGFA SIGNALING PATHWAY IN ENDOTHELIAL CELLS; Multiple VEGFA isoforms; -111; -121a; -162; -145a; -165a; -183a; -189a; VEGFA-165a; -148; -121b; -206; -145b; -165b; -183b; -189b; Pro; Soluble and cleaved FLT1 may sequester VEGFA from VEGFR2; Regulation of receptor endocytosis and recycling; Tight junction disruption; Active; Ca2+; Gap junction disruption; Promotes endocytosis; Na+; Intake; Clathrin mediated; Involved in the activation of VEGFR2; Clathrin dependent internalization; Mostly clathrin dependent internalization; BCAR1 interactome (10', 30', 60'); Endosome; 230 kDa; PLC-PKC Module; ER stress-independent VEGF-UPR machinery mediated pathway; Cysteine oxidation of VEGFR2 and SRC; 160 kDa; FAK Module; RAC Module; Clathrin mediated Gap junction internalization; Lysosome mediated partial proteosomal degradation; mTORC1; mTORC2; At cell leading edge; Mitochondrial; Calcium release from ER; RHOA Module; PI3K-AKT-MTOR Module; Cytosolic; Endolysosomal calcium store; ERK Module; JNK Module; LEGEND; T172; Small molecules; PROTEIN; mRNA; Protein Complex; P38 MAPK Module; PKC delta/ beta dependent; PKC delta/ Zeta dependent; Increased expression; Decreased expression; Modified form; Solid edges; Leads to, through unknown or not reported intermediates; Unique solid edges between receptor and other proteins; STAT Module; Direct protein-protein interactions associated with VEGFR2 phospho-Y801; Direct protein-protein interactions associated with VEGFR2 phospho-Y951; Direct protein-protein interactions associated with VEGFR2 phospho-Y1175; Direct protein-protein interactions associated with VEGFR2 phospho-Y1214; Direct protein-protein interactions associated with FLT1 phospho -Y794, -Y1169, -Y1213 & -Y1333; NFKB Module; Generic edges between proteins; Direct protein interactions of VEGFR2 for which a specific VEGFR2 phosphosite involvement is not reported AND also represents direct protein-protein interactions between other proteins; Dissociation of direct protein-protein interactions; Direct phosphorylations by VEGFR2 AND also represents other direct kinase-substrate phosphorylation events; Direct dephosphorylation of substrates by phosphatases; Direct ubiquitination of substrates by E3 ubiquitin ligases; Direct protein cleavage of substrates by proteases; Direct inhibition of protein activity; Protein transport across multiple cell compartments; Activation of MEF2 by nuclear export of HDACs; PIP2 PtdIns(4,5)P2 PIP3 PtdIns(3,4,5)P3 DAG Diacylglycerol IP3 Inositol triphosphate ROS Reactive oxygen species ONOO- Peroxynitrite NAADP Nicotinic acid adenine dinucleotide phosphate ATP Adenosine triphosphate GTP Guanosine triphosphate ADP Adenosine diphosphate NO Nitric Oxide cGMP Cyclic GMP AA Arachidonic Acid PGI2 Prostaglandin I2; Decreased expression by nuclear export of FOXO1/3/4; Leads to, through unknown or not reported/studied intermediates; Transcriptional regulation of gene expression (multiple colours); Protein translocation;
Phosphorylated form with/without site & residue; Plasma membrane; Cytoplasm; Ubiquitinated form with/without site & residue; Methylated form with/without site & residue; PTMs; Endoplasmic reticulum; Mitochondrion; Glutathionilated form with/without site & residue; Nucleus; S-nitrosilated form; acetylated form
Literature for components:
- RAC1 {GTP}: PMID 11525641, 12654612
- HRAS {GTP}: PMID 11682481
- HSPB1 {S82, S15, S78}: PMID 20463056
- NFKBIA {P}: PMID 21905169
- CFL1 {S3}: PMID 20463056
- RHOJ {GTP}: PMID 22103495
- PIK3CA: PMID 20413783
- F3: PMID 19718476
- EGR3: PMID 19718476
- MEF2C: PMID 19718476
- VCAM1 (PLAU): PMID 19718476
References:
- Oshikawa J et al. (2010) Extracellular SOD-derived H2O2 promotes VEGF signaling in caveolae/lipid rafts and post-ischemic angiogenesis in mice. PLoS One. PMID 20422004
- Pin AL et al. (2012) Annexin-1-mediated endothelial cell migration and angiogenesis are regulated by vascular endothelial growth factor (VEGF)-induced inhibition of miR-196a expression. J Biol Chem. PMID 22773844
- Lee M et al. (2011) Direct sensing of endothelial oxidants by vascular endothelial growth factor receptor-2 and c-Src. PLoS One. PMID 22145046
- Holmes K et al. . PMID 17658244
- Liu D et al. (2003) Vascular endothelial growth factor-regulated gene expression in endothelial cells: KDR-mediated induction of Egr3 and the related nuclear receptors Nur77, Nurr1, and Nor1. Arterioscler Thromb Vasc Biol. PMID 14525795
- . PMID 28183800
- Eriksson A et al. (2003) Small GTP-binding protein Rac is an essential mediator of vascular endothelial growth factor-induced endothelial fenestrations and vascular permeability. Circulation. PMID 12654612
- Hayashi H et al. (2009) FHL-2 suppresses VEGF-induced phosphatidylinositol 3-kinase/Akt activation via interaction with sphingosine kinase-1. Arterioscler Thromb Vasc Biol. PMID 19325137
- . PMID 29065929
- . PMID 28535874
- Koch S et al. . PMID 22762016
- Heo SH et al. (2010) Expression profiling of ETS and MMP factors in VEGF-activated endothelial cells: role of MMP-10 in VEGF-induced angiogenesis. J Cell Physiol. PMID 20432469
- Cébe Suarez S et al. (2006) A VEGF-A splice variant defective for heparan sulfate and neuropilin-1 binding shows attenuated signaling through VEGFR-2. Cell Mol Life Sci. PMID 16909199
- Chidiac R et al. (2016) Comparative Phosphoproteomics Analysis of VEGF and Angiopoietin-1 Signaling Reveals ZO-1 as a Critical Regulator of Endothelial Cell Proliferation. Mol Cell Proteomics. PMID 26846344
- Rao A et al. . PMID 9143705
- Thuringer D (2004) The vascular endothelial growth factor-induced disruption of gap junctions is relayed by an autocrine communication via ATP release in coronary capillary endothelium. Ann N Y Acad Sci. PMID 15659776
- Salameh A et al. (2010) Growth factor stimulation induces cell survival by c-Jun. ATF2-dependent activation of Bcl-XL. J Biol Chem. PMID 20507983
- Takahashi T et al. (1999) VEGF activates protein kinase C-dependent, but Ras-independent Raf-MEK-MAP kinase pathway for DNA synthesis in primary endothelial cells. Oncogene. PMID 10327068
- Minami T et al. (2004) Vascular endothelial growth factor- and thrombin-induced termination factor, Down syndrome critical region-1, attenuates endothelial cell proliferation and angiogenesis. J Biol Chem. PMID 15448146
- Serrels B et al. (2007) Focal adhesion kinase controls actin assembly via a FERM-mediated interaction with the Arp2/3 complex. Nat Cell Biol. PMID 17721515
- Karali E et al. (2014) VEGF Signals through ATF6 and PERK to promote endothelial cell survival and angiogenesis in the absence of ER stress. Mol Cell. PMID 24746698
- Blanes MG et al. (2007) Phosphorylation of tyrosine 801 of vascular endothelial growth factor receptor-2 is necessary for Akt-dependent endothelial nitric-oxide synthase activation and nitric oxide release from endothelial cells. J Biol Chem. PMID 17303569
- Sahni A et al. (2000) Vascular endothelial growth factor binds to fibrinogen and fibrin and stimulates endothelial cell proliferation. Blood. PMID 11090059
- Nakamura Y et al. (2008) Role of protein tyrosine phosphatase 1B in vascular endothelial growth factor signaling and cell-cell adhesions in endothelial cells. Circ Res. PMID 18451337
- Wang F et al. (2011) RACK1 regulates VEGF/Flt1-mediated cell migration via activation of a PI3K/Akt pathway. J Biol Chem. PMID 21212275
- Stoletov KV et al. . PMID 15051508
- Reihill JA et al. (2007) AMP-activated protein kinase mediates VEGF-stimulated endothelial NO production. Biochem Biophys Res Commun. PMID 17276402
- Tahir SA et al. (2009) Caveolin-1 regulates VEGF-stimulated angiogenic activities in prostate cancer and endothelial cells. Cancer Biol Ther. PMID 19923922
- Sjöqvist M et al. (2014) PKCζ regulates Notch receptor routing and activity in a Notch signaling-dependent manner. Cell Res. PMID 24662486
- Hoeppner LH et al. (2015) RhoC maintains vascular homeostasis by regulating VEGF-induced signaling in endothelial cells. J Cell Sci. PMID 26136364
- Arcondéguy T et al. (2013) VEGF-A mRNA processing, stability and translation: a paradigm for intricate regulation of gene expression at the post-transcriptional level. Nucleic Acids Res. PMID 23851566
- Chabot C et al. (2009) New role for the protein tyrosine phosphatase DEP-1 in Akt activation and endothelial cell survival. Mol Cell Biol. PMID 18936167
- Meadows KN et al. (2001) Vascular endothelial growth factor induction of the angiogenic phenotype requires Ras activation. J Biol Chem. PMID 11682481
- Kawamura H et al. (2008) Vascular endothelial growth factor (VEGF)-A165b is a weak in vitro agonist for VEGF receptor-2 due to lack of coreceptor binding and deficient regulation of kinase activity. Cancer Res. PMID 18559514
- . PMID 14514674
- Liu X et al. (2011) Requirement of the nuclear localization of transcription enhancer factor 3 for proliferation, migration, tube formation, and angiogenesis induced by vascular endothelial growth factor. FASEB J. PMID 21169383
- Favia A et al. (2014) VEGF-induced neoangiogenesis is mediated by NAADP and two-pore channel-2-dependent Ca2+ signaling. Proc Natl Acad Sci U S A. PMID 25331892
- Guertin DA et al. . PMID 17613433
- . PMID 12714333
- Lal BK et al. (2001) VEGF increases permeability of the endothelial cell monolayer by activation of PKB/akt, endothelial nitric-oxide synthase, and MAP kinase pathways. Microvasc Res. PMID 11678628
- . PMID 29401587
- Johnson EN et al. (2003) NFATc1 mediates vascular endothelial growth factor-induced proliferation of human pulmonary valve endothelial cells. J Biol Chem. PMID 12427739
- Kusaba T et al. (2010) Klotho is associated with VEGF receptor-2 and the transient receptor potential canonical-1 Ca2+ channel to maintain endothelial integrity. Proc Natl Acad Sci U S A. PMID 20966350
- Stoletov KV et al. . PMID 15207703
- Neagoe PE et al. (2005) Vascular endothelial growth factor (VEGF)-A165-induced prostacyclin synthesis requires the activation of VEGF receptor-1 and -2 heterodimer. J Biol Chem. PMID 15637071
- Prager GW et al. (2004) Vascular endothelial growth factor (VEGF) induces rapid prourokinase (pro-uPA) activation on the surface of endothelial cells. Blood. PMID 14525763
- Ballmer-Hofer K et al. (2011) Neuropilin-1 promotes VEGFR-2 trafficking through Rab11 vesicles thereby specifying signal output. Blood. PMID 21586748
- Kim SF et al. . PMID 16373578
- Ali N et al. (2006) The novel Src kinase inhibitor M475271 inhibits VEGF-induced vascular endothelial-cadherin and beta-catenin phosphorylation but increases their association. J Pharmacol Sci. PMID 16974068
- Wheeler-Jones C et al. (1997) Vascular endothelial growth factor stimulates prostacyclin production and activation of cytosolic phospholipase A2 in endothelial cells via p42/p44 mitogen-activated protein kinase. FEBS Lett. PMID 9450544
- Lanahan AA et al. (2010) VEGF receptor 2 endocytic trafficking regulates arterial morphogenesis. Dev Cell. PMID 20434959
- Ratcliffe KE et al. (2002) Sck is expressed in endothelial cells and participates in vascular endothelial growth factor-induced signaling. Oncogene. PMID 12214271
- Giorgetti-Peraldi S et al. (2001) The adapter protein, Grb10, is a positive regulator of vascular endothelial growth factor signaling. Oncogene. PMID 11494124
- Wang S et al. (2008) Control of endothelial cell proliferation and migration by VEGF signaling to histone deacetylase 7. Proc Natl Acad Sci U S A. PMID 18509061
- Sun H et al. (2006) Rho and ROCK signaling in VEGF-induced microvascular endothelial hyperpermeability. Microcirculation. PMID 16627366
- . PMID 29051140
- Bartoli M et al. . PMID 10961983
- Le Boeuf F et al. (2006) Phosphorylation of focal adhesion kinase (FAK) on Ser732 is induced by rho-dependent kinase and is essential for proline-rich tyrosine kinase-2-mediated phosphorylation of FAK on Tyr407 in response to vascular endothelial growth factor. Mol Biol Cell. PMID 16760434
- Abdelsaid MA et al. (2012) S-glutathionylation of LMW-PTP regulates VEGF-mediated FAK activation and endothelial cell migration. J Cell Sci. PMID 22854047
- Murakami T et al. (2009) Occludin phosphorylation and ubiquitination regulate tight junction trafficking and vascular endothelial growth factor-induced permeability. J Biol Chem. PMID 19478092
- Kobayashi S et al. (2004) The c-Cbl/CD2AP complex regulates VEGF-induced endocytosis and degradation of Flt-1 (VEGFR-1). FASEB J. PMID 15001553
- Inoki K et al. (2003) TSC2 mediates cellular energy response to control cell growth and survival. Cell. PMID 14651849
- Kikuchi A et al. . PMID 22017973
- Shaw RJ et al. . PMID 15261145
- Bhattacharya R et al. (2008) Src homology 2 (SH2) domain containing protein tyrosine phosphatase-1 (SHP-1) dephosphorylates VEGF Receptor-2 and attenuates endothelial DNA synthesis, but not migration*. J Mol Signal. PMID 18377662
- Côté MC et al. (2010) Regulation of vascular endothelial growth factor-induced endothelial cell migration by LIM kinase 1-mediated phosphorylation of annexin 1. J Biol Chem. PMID 20061392
- Liu X et al. (2008) Transcription enhancer factor 3 (TEF3) mediates the expression of Down syndrome candidate region 1 isoform 1 (DSCR1-1L) in endothelial cells. J Biol Chem. PMID 18840614
- Wang Y et al. (2016) PTP1B inhibitor promotes endothelial cell motility by activating the DOCK180/Rac1 pathway. Sci Rep. PMID 27052191
- Ha CH et al. . PMID 18332134
- Fearnley GW et al. (2014) VEGF-A isoforms differentially regulate ATF-2-dependent VCAM-1 gene expression and endothelial-leukocyte interactions. Mol Biol Cell. PMID 24966171
- Grazia Lampugnani M et al. (2003) Contact inhibition of VEGF-induced proliferation requires vascular endothelial cadherin, beta-catenin, and the phosphatase DEP-1/CD148. J Cell Biol. PMID 12771128
- Liao HL et al. . PMID 10865940
- Pedram A et al. (1998) Extracellular signal-regulated protein kinase/Jun kinase cross-talk underlies vascular endothelial cell growth factor-induced endothelial cell proliferation. J Biol Chem. PMID 9756915
- Evans IM et al. (2008) Vascular endothelial growth factor induces heat shock protein (HSP) 27 serine 82 phosphorylation and endothelial tubulogenesis via protein kinase D and independent of p38 kinase. Cell Signal. PMID 18440775
- Hao T et al. . PMID 23732519
- Suehiro J et al. (2014) Genome-wide approaches reveal functional vascular endothelial growth factor (VEGF)-inducible nuclear factor ofactivated T cells (NFAT) c1 binding to angiogenesis-related genes in the endothelium. J Biol Chem. PMID 25157100
- Prager GW et al. (2004) Vascular endothelial growth factor receptor-2-induced initial endothelial cell migration depends on the presence of the urokinase receptor. Circ Res. PMID 15131009
- Suarez S et al. (2001) VEGF transiently disrupts gap junctional communication in endothelial cells. J Cell Sci. PMID 11228166
- Leszczynska K et al. (2011) The role of RhoJ in endothelial cell biology and angiogenesis. Biochem Soc Trans. PMID 22103495
- Schaller MD . PMID 20332118
- Mayo LD et al. (2001) Vascular endothelial cell growth factor activates CRE-binding protein by signaling through the KDR receptor tyrosine kinase. J Biol Chem. PMID 11335727
- Dodd KM et al. (2015) mTORC1 drives HIF-1α and VEGF-A signalling via multiple mechanisms involving 4E-BP1, S6K1 and STAT3. Oncogene. PMID 24931163
- Zhuang G et al. (2013) Phosphoproteomic analysis implicates the mTORC2-FoxO1 axis in VEGF signaling and feedback activation of receptor tyrosine kinases. Sci Signal. PMID 23592840
- . PMID 12480817
- Long X et al. (2005) Rheb binds and regulates the mTOR kinase. Curr Biol. PMID 15854902
- . PMID 27695625
- Dikov MM et al. (2001) Vascular endothelial growth factor effects on nuclear factor-kappaB activation in hematopoietic progenitor cells. Cancer Res. PMID 11280761
- . PMID 29100366
- Zhao ZS et al. . PMID 15548136
- Zhang Z et al. (2010) VEGF-dependent tumor angiogenesis requires inverse and reciprocal regulation of VEGFR1 and VEGFR2. Cell Death Differ. PMID 19834490
- Fujio Y et al. (1999) Akt mediates cytoprotection of endothelial cells by vascular endothelial growth factor in an anchorage-dependent manner. J Biol Chem. PMID 10347193
- Dayanir V et al. . PMID 11278468
- Gourlaouen M et al. (2013) Essential role for endocytosis in the growth factor-stimulated activation of ERK1/2 in endothelial cells. J Biol Chem. PMID 23341459
- . PMID 28946938
- Ewan LC et al. (2006) Intrinsic tyrosine kinase activity is required for vascular endothelial growth factor receptor 2 ubiquitination, sorting and degradation in endothelial cells. Traffic. PMID 17004325